EC 3.1.3.7: 3'(2'),5'-bisphosphate nucleotidase (BRENDA) (part 2 of 2)
Reaction: adenosine 3',5'-bisphosphate + H2O = AMP + phosphate

kcat/KM:
- 1400 mM-1 s-1 for adenosine 3',5'-bisphosphate (pH 7.5, 3°C); Chromobacterium violaceum [Cummings 2014]
- 180 mM-1 s-1 for 2'-deoxyuridine 3',5'-bisphosphate (pH 7.5, 3°C); Chromobacterium violaceum [Cummings 2014]
- 190 mM-1 s-1 for 2'-deoxythymidine 3',5'-bisphosphate (pH 7.5, 3°C); Chromobacterium violaceum [Cummings 2014]
- 2100 mM-1 s-1 for N6-methyl-5'-phosphoadenylyl-(3'->5')-adenosine (pH 7.5, 3°C); Chromobacterium violaceum [Cummings 2014]
- 32 mM-1 s-1 for 5'-phosphoadenylyl-(3'->5')-adenosine (pH 7.5, 3°C); Chromobacterium violaceum [Cummings 2014]
- 360 mM-1 s-1 for 2'-deoxycytidine 3',5'-bisphosphate (pH 7.5, 3°C); Chromobacterium violaceum [Cummings 2014]
- 360 mM-1 s-1 for thymidine 3',5'-bisphosphate (pH 7.5, 3°C); Chromobacterium violaceum [Cummings 2014]
- 610 mM-1 s-1 for uridine 3',5'-bisphosphate (pH 7.5, 3°C); Chromobacterium violaceum [Cummings 2014]
- 700 mM-1 s-1 for 2'-deoxyadenosine 3',5'-bisphosphate (pH 7.5, 3°C); Chromobacterium violaceum [Cummings 2014]
- 710 mM-1 s-1 for guanosine 3',5'-bisphosphate (pH 7.5, 3°C); Chromobacterium violaceum [Cummings 2014]
- 790 mM-1 s-1 for 2'-deoxyguanosine 3',5'-bisphosphate (pH 7.5, 3°C); Chromobacterium violaceum [Cummings 2014]

Function:
- evolution (BPNT-1 is conserved in all eukaryotes, and belongs to a family of lithium-sensitive phosphatases that includes inositol monophosphatase and inositol polyphosphate-1-phosphatase); Caenorhabditis elegans [Meisel 2016]
- evolution (CysQ is part of the larger FIG superfamily of phosphatases that dephosphorylates a monosaccharide-containing substrate. The FIG superfamily is comprised of family members: fructose-1,6-bisphosphatase (FBPase), inositol-monophosphatases (IMPase)/polyphosphatases (IPPase), and the glpX-encoded variant of FBPase (Class II). Many members of this superfamily display promiscuous phosphatase activity toward various monosaccharide-containing substrates but are usually more efficient in one type, which identifies their subfamily class. Mtb CysQ can dephosphorylate myo-inositol 1-phosphate (IMP), fructose 1,6-bisphosphate (FBP), and 3'-phosphoadenosine 5'-monophosphate (PAP), but the catalytic efficiency is 1700 and 15000fold greater for PAP over FBP and IMP, respectively. The FIG superfamily enzymes have demonstrated a dependence on divalent metal ions and are most active with magnesium. The superfamily also displays sensitivity to monovalent metals, and members are most strongly inhibited by lithium (Li+)); Mycobacterium tuberculosis [Erickson 2015]
- malfunction (cysQ knockout results in reduced levels of the sulfated glycolipid sulfolipid-1 and attenuation of cell growth); Mycobacterium tuberculosis [Erickson 2015]
- malfunction (in glioma tissues, glycerophosphatidylcholine [PC(36:1)] is not detected and 3'-phosphoadenylate (pAp) content is significantly increased. The gene expressions of 3'-nucleotidases inositol monophosphatase (IMPAD-1) and 3'(2'),5'-bisphosphate nucleotidase 1 (BPNT-1)) are dramatically downregulated. Dramatic downregulation of IMPAD-1 and BPNT-1 are the primary cause for pAp dramatic accumulation); Homo sapiens [Li 2018]
- malfunction (loss of BPNT-1 in Caenorhabditis elegans results in the selective dysfunction two neurons, the bilaterally symmetric pair of ASJ chemosensory neurons. As a result, BPNT-1 mutants are defective in behaviors dependent on the ASJ neurons, such as dauer exit and pathogen avoidance. Acute treatment with lithium also causes dysfunction of the ASJ neurons. This effect is reversible, and mediated specifically through inhibition of BPNT-1. The selective effect of lithium on the nervous system is due in part to the limited expression of the cytosolic sulfotransferase SSU-1 in the ASJ neuron pair. Lithium, through inhibition of BPNT-1 in the nervous system, can cause selective toxicity to specific neurons, resulting in corresponding effects on behavior of Caenorhabditis elegans, molecular mechanism by which loss of BPNT-1 leads to dysfunction of the ASJ neuron, bpnt-1 phenotypes, overview. The specific expression of the cytosolic sulfotransferase SSU-1 in the ASJ neuron pair may contribute to the selective neuronal dysfunction caused by loss of BPNT-1); Caenorhabditis elegans [Meisel 2016]
- physiological function (Gene expression of enzymes associated with 3'-phosphoadenylate (pAp) metabolism, pAp is a toxic by-product); Homo sapiens [Li 2018]
- physiological function (a Pde2 mutant strain displays a growth defect in the early growth phase. Mutation leads to an increase in cellular c-di-AMP and 5'-O-phosphonoadenylyl-(3'->5')-adenosine levels and increased resistance to oxacillin); Staphylococcus aureus [Bowman 2016]
- physiological function (because excess 3'-phosphoadenosine 5'-phosphate (PAP) alters the equilibrium of the sulfur pathway and inhibits sulfotransferases, PAP concentrations can affect the levels of sulfur-containing metabolites. PAP is removed by the phosphatase activity of CysQ, a 3',5'-bisphosphate nucleotidase, yielding AMP and phosphate, CysQ, a divalent cation metal-dependent phosphatase, is a major regulator of the sulfur activation pathway); Mycobacterium tuberculosis [Erickson 2015]
- physiological function (bisphosphate 3'-nucleotidase (BPNT-1) is a lithium-sensitive phosphatase that catalyzes the breakdown of cytosolic 3'-phosphoadenosine-5'-phosphate (PAP), a byproduct of sulfation reactions utilizing the universal sulfate group donor 3'-phosphoadenosine-5'-phosphosulfate (PAPS). The daf-7 gene encodes a TGF-beta ligand that regulates diverse behaviors Caenorhabditis elegans and is transcriptionally activated in the ASJ chemosensory neuron pair upon exposure to the pathogenic bacteria Pseudomonas aeruginosa. BPNT-1 is required for the expression of daf-7 specifically in the ASJ neurons); Caenorhabditis elegans [Meisel 2016]
- physiological function (mice deficient for bisphosphate 3'-nucleotidase Bpnt1 do not exhibit skeletal defects but instead develop severe liver pathologies, including hypoproteinemia, hepatocellular damage, and in severe cases, frank whole body edema and death. These phenotypes are accompanied by tissue-specific elevations of the substrate 3'-phosphoadenosine 5'-phosphate, up to 50fold in liver, repressed translation, and aberrant nucleolar architecture. The phenotypes of the Bpnt1 knockout are rescued by generating a double mutant mouse deficient for both 3'-phosphoadenosine 5'-phosphate synthesis and hydrolysis, consistent with a mechanism in which 3'-phosphoadenosine 5'-phosphate accumulation is toxic to tissue function independent of sulfation); Mus musculus [Hudson 2013]
- physiological function (overexpression of GhHL1 complements yeast hal2 mutant and enhances yeast growth under elevated NaCl or LiCl, showing a role in salt tolerance associated with ionic stress response); Gossypium hirsutum [Lu 2010]
- physiological function (while cytoplasmic bisphosphate nucleotidase Bpnt1 is widely expressed in a majority of tissues, in Bpnt1 knockout mice only the liver, duodenum, and kidneys show high levels of its substrate 3'-phosphoadenosine 5'-phosphate and nucleolar reorganization); Mus musculus [Hudson 2014]

Expression:
- down-regulated (after 1h of dark treatment); Arabidopsis thaliana [Kim 2009]
- down-regulated (in glioma tissues, glycerophosphatidylcholine [PC(36:1)] is not detected and 3'-phosphoadenylate content is significantly increased. The gene expression of the 3'-nucleotidase 3'(2'),5'-bisphosphate nucleotidase 1 (BPNT-1) is dramatically downregulated); Homo sapiens [Li 2018]

Localisation:
- cytoplasm; Staphylococcus aureus [Bowman 2016]
- cytosol; Rattus norvegicus, Debaryomyces hansenii, Caenorhabditis elegans [Ribeiro 1990, Aggarwal 2006, Meisel 2016]
- Golgi apparatus; Mus musculus [Frederick 2008]
- membrane (bound to. Stress markedly influences the accumulation of the membrane-bound enzyme form in the cell. The N-terminal hydrophobic region is necessary for the synthesis of the membrane-bound isoform); Debaryomyces hansenii [Aggarwal 2006]
- soluble; Mycobacterium tuberculosis [Manikandan 2014]

Source tissue:
- isoform Bpnt1 is expressed at relatively similar levels in a majority of tissues including the brain, heart, lungs, spleen, pancreas, stomach, liver, small intestine, colon, kidneys, and testes. Bpnt1 is most enriched in the enterocytes of the small intestine and the proximal tubule and thick ascending limb epithelia of the kidneys; Mus musculus [Hudson 2014]
- brain; Mus musculus, Caenorhabditis elegans [Hudson 2014, Meisel 2016]
- colon; Mus musculus [Hudson 2014]
- embryo; Mus musculus [Frederick 2008]
- glioma cell (in glioma tissues, phosphocholine(36:1) is not detected and 3'-phosphoadenylate (pAp) content is significantly increased. The gene expression of the 3'-nucleotidase 3'(2'),5'-bisphosphate nucleotidase 1 (BPNT-1) is dramatically downregulated, quantitative real-time polymerase chain reaction (qRT-PCR) expression analysis. Gene expression of enzymes associated with pAp metabolism); Homo sapiens [Li 2018]
- heart; Mus musculus [Hudson 2014]
- kidney (isoform Bpnt1 is most enriched in the enterocytes of the small intestine and the proximal tubule and thick ascending limb epithelia of the kidneys); Mus musculus [Hudson 2014]
- leaf; Solanum lycopersicum [Murguia 1995]
- liver; Oryctolagus cuniculus, Rattus norvegicus, Mus musculus [Brunngraber 1958, Ribeiro 1990, Hudson 2014]
- lung; Mus musculus [Hudson 2014]
- neuron (ASJ neurons); Caenorhabditis elegans [Meisel 2016]
- pancreas; Mus musculus [Hudson 2014]
- root; Arabidopsis thaliana [Quintero 1996]
- small intestine (isoform Bpnt1 is most enriched in the enterocytes of the small intestine and the proximal tubule and thick ascending limb epithelia of the kidneys); Mus musculus [Hudson 2014]
- spleen; Mus musculus [Hudson 2014]
- stomach; Mus musculus [Hudson 2014]
- testis; Mus musculus [Hudson 2014]

Variants:
- usage of CRISPR/Cas9-mediated genome editing to generate a loss-of-function bpnt-1 allele, qd303, in which a deletion/insertion leads to a frameshift at amino acid 20 followed by a premature stop codon. bpnt-1 mRNA is almost entirely absent in the bpnt-1(qd303) mutant, demonstrating that the bpnt-1 expression pattern is specific. Animals carrying bpnt-1(qd303), or the W294X nonsense mutation bpnt-1(gk469190), fail to express daf-7 in the ASJ neurons when exposed to Pseudomonas aeruginosa. Notably, the constitutive expression of daf-7 in the ASI neuron pair is unaffected by loss of bpnt-1. BPNT-1 is required for the expression of daf-7 specifically in the ASJ neurons; Caenorhabditis elegans [Meisel 2016]
- D130A/H131A (mutant fails to hydrolyze c-di-AMP); Mycobacterium tuberculosis [Manikandan 2014]
- D141A (less than 5% of the wild-type activity); Oryza sativa [Peng 1995]
- D141N (less than 5% of the wild-type activity); Oryza sativa [Peng 1995]
- D144N (less than 5% of the wild-type activity); Oryza sativa [Peng 1995]
- D201N (8.2% relative activity compared to the wild type enzyme); Debaryomyces hansenii [Aggarwal 2008]
- D292A (less than 5% of the wild-type activity); Oryza sativa [Peng 1995]
- D292N (less than 5% of the wild-type activity); Oryza sativa [Peng 1995]
- D363N (6.2% relative activity compared to the wild type enzyme); Debaryomyces hansenii [Aggarwal 2008]
- E133Q (4.8% relative activity compared to the wild type enzyme); Debaryomyces hansenii [Aggarwal 2008]
- E301K (strongly reduced activity compared to the wild type enzyme); Debaryomyces hansenii [Aggarwal 2008]
- T206A (5.6% relative activity compared to the wild type enzyme); Debaryomyces hansenii [Aggarwal 2008]
- V131A (strongly reduced activity compared to the wild type enzyme); Debaryomyces hansenii [Aggarwal 2008]
- W291L (less than 5% of the wild-type activity); Oryza sativa [Peng 1995]

Subunits:
- x * 37000, recombinant enzyme, SDS-PAGE; Gossypium hirsutum [Lu 2010]
- x * 47000, SDS-PAGE; Oryza sativa [Peng 1995]
- monomer (1 * 38000, SDS-PAGE); Rattus norvegicus [Ribeiro 1990]

Molecular weight:
- 28000 Da; Zea mays [Betti 2001]
- 28000 Da (SDS-PAGE); Escherichia coli [Fukuda 2007]
- 30000 Da (SDS-PAGE); Mycobacterium tuberculosis [Hatzios 2008]
- 33000 Da (SDS-PAGE); Homo sapiens [Yenush 2000]
- 37000 Da (x * 37000, recombinant enzyme, SDS-PAGE); Gossypium hirsutum [Lu 2010]
- 375000 Da (calculation from sequence of cDNA); Arabidopsis thaliana [Quintero 1996]
- 38000 Da (gel filtration); Rattus norvegicus [Ribeiro 1990]
- 40000 Da; Schizosaccharomyces pombe, Zea mays [Miyamoto 2000, Betti 2001]
- 41800 Da (SDS-PAGE); Arthrospira platensis [Zhang 2006]
- 44000 Da (calculation from sequence of cDNA); Oryza sativa [Peng 1995]
- 44000 Da (membrane-bound enzyme form); Debaryomyces hansenii [Aggarwal 2006]
- 47000 Da (x * 47000, SDS-PAGE); Oryza sativa [Peng 1995]

pH optimum:
- 6.4; Escherichia coli [Fukuda 2007]
- 7.5; Gossypium hirsutum [Lu 2010]
- 8; Rattus norvegicus, Arthrospira platensis [Ribeiro 1990, Zhang 2006]
- 8.5; Oryza sativa [Peng 1995]
- 8.5-9.5; Mycobacterium tuberculosis [Hatzios 2008]
- 9 (assay at); Auxenochlorella pyrenoidosa [Lik-Shing Tsang 1976]

pH range:
- 6.5-9 (activity range, highest activity in the pH range from pH 7.0 to pH 8.5); Gossypium hirsutum [Lu 2010]

Temperature optimum:
- 30 °C; Gossypium hirsutum [Lu 2010]
- 30 °C (assay at); Auxenochlorella pyrenoidosa [Lik-Shing Tsang 1976]

Temperature range:
- 10-75 °C (highest activity at 30-65°C, low activity at below 10°C, and 28.9% of maximal activity at 75°C); Gossypium hirsutum [Lu 2010]

pH stability:
- 10 (remained 60% of maximal activity when the pH of the reaction sample is increased to pH 10); Arthrospira platensis [Zhang 2006]
- 8 (the 3'-PAPase activity is decreased to approximately 50% at pH 8.0); Escherichia coli [Fukuda 2007]

Crystal structure:
- purified recombinant Mycobacterium tuberculosis enzyme CysQ in a ligand-free structure, a lithium-inhibited state with substrate PAP bound, and a product-bound complex with AMP, phosphate, and three Mg2+ ions bound, sitting drop vapor diffusion method, mixing of 0.001 ml of 10 mg/ml protein in 20 mM Tris, pH 8.0, 100 mM NaCl, 1 mM DTT, 5% glycerol, and 1 mM AMP, with 0.001 ml of reservoir solution containing 24% PEG 1500 and 20% glycerol for the ligand-free enzyme, the calcium- and phosphate-bound structure is grown in 0.05 M CaCl2, 0.1 M Bis-Tris-HCl, pH 6.5, and 30% PEG MME 550, the magnesium- and phosphate-bound structure is grown in 0.1 M Mg acetate, 0.1 M Bis-Tris-HCl, pH 6.5, and 35% PEG MME 550, and for both the Ca2+ and Mg2+ structures, phosphate is not included in the crystallization conditions, the AMP-, Pi-, and Mg2+-bound crystals are grown in 0.1 M Mg acetate, 0.1 M Bis-Tris-HCl, pH 6.5, and 35% PEG MME 550 and soaked for 20 min in mother liquor supplemented with 3 mM AMP, 21°C, 1-5 days, X-ray diffraction structure determination and analysis at 1.45-2.05 A resolution. SIRAS (single isomorphous replacement with anomalous scattering) phasing information is collected from a ligand-free crystal grown in 0.2 M calcium acetate, 0.1 M MES-NaOH, pH 6.0, and 20% w/v PEG 8000 that is soaked overnight in mother liquor supplemented with a heavy atom cocktail: 1 mM uranyl acetate, 1 mM p-chloromercury benzoic acid sulfonate (PCMBS), and 1 mM KAu(CN)2. Before being flash-cooled, the crystal is transferred to a cryosolution containing 0.2 M Ca-acetate, 0.1 M MES-NaOH, pH 6.0, 20% w/v PEG 8000, and 20% glycerol. Molecular replacement and structure modelling; Mycobacterium tuberculosis [Erickson 2015]
- to 1.9 resolution, with AMP and orthophosphate bound in the active site. The enzyme has a trinuclear metal center in the active site with three Mn2+ ions. It belongs to the Cluster of Orthologous Groups cog0613 from the polymerase and histidinol phosphatase family of enzymes; Chromobacterium violaceum [Cummings 2014]
- X-ray structure in complex with magnesium and with calcium ions; Saccharomyces cerevisiae [Patel 2002]

Cloning:
- cloning of HsPIP and expression in Escherichia coli; Homo sapiens [Yenush 2000]
- exprerssion in Escherichia coli; Mycobacterium tuberculosis [Manikandan 2014]
- expressed in Arabidopsis for genetic complementation; Arabidopsis thaliana [Kim 2009]
- expressed in Escherichia coli; Schizosaccharomyces pombe, Arthrospira platensis, Arabidopsis thaliana [Miyamoto 2000, Zhang 2006, Cheong 2007]
- expressed in Escherichia coli BL21 (DE3) cells; Debaryomyces hansenii [Aggarwal 2008]
- expressed in Escherichia coli BL21(DE3) cells; Mycobacterium tuberculosis [Hatzios 2008]
- expressed in Escherichia coli K-12 AG1; Escherichia coli [Fukuda 2007]
- expression in Escherichia coli; Zea mays, Saccharomyces cerevisiae [Betti 2001, Yang 2014]
- expression in Sf9 cells; Homo sapiens, Mus musculus [Spiegelberg 1999]
- expression of the Sal1 gene in Escherichia coli; Arabidopsis thaliana [Quintero 1996]
- gene cysQ, sequence comparisons, overexpression of His-tagged enzyme in Escherichia coli strain BL21(DE3); Mycobacterium tuberculosis [Erickson 2015]
- GhHL1 gene, DNA and amino acid sequence determination and analysis, expression in Escherichia coli strain BL21, overexpression of GhHL1 complements yeast hal2 mutant and enhances yeast growth under elevated NaCl or LiCl; Gossypium hirsutum [Lu 2010]
- overexpression of the HAL2 gene in Saccharomyces cerevisiae; Saccharomyces cerevisiae [Murguia 1995]
- recombinant expression of His6-tagged enzyme in Escherichia coli strain BL21(DE3); Saccharomyces cerevisiae [Liu 2017]

Purification:
- adenosine 3',5'-bisphosphate-agarose resin column chromatography; Mycobacterium tuberculosis [Hatzios 2008]
- aqueous two-phase micellar system (ATPMS), as an alternative liquid-liquid extraction technique, is exploited for the precise separation or large-scale concentration of biomolecules. An affinity-based ATPMS composed of mixed micelles is constructed by introducing a copper-chelated Triton X-114 (TX-Cu(II)) into an aqueous solution of hydrophobically modified ethylene oxide polymer (HMEO). The phase diagram of the HM-EO/TX-Cu(II) system is measured, and the partitioning behavior of model proteins (YND, BSA, lysozyme) is studied by using this system. The addition of HM-EO can result in formation of the micellar network in the micelle-rich phase, making the phase separation easier and stabler. In addition, the extractive performance of ATPMS is enhanced due to the existence of the mixed micelles composed by HM-EO and Cu(II)-chelated TX. The recombinant His6-tagged enzyme YND from Escherichia coli strain BL21(DE3) is selectively extracted into the micelle-rich phase, while the histidine-poor proteins (BSA and lysozyme) remain in the micelle-poor phase. Enzyme YND can be recovered from the cell lysate with a recovery yield of 49.23% and purification factor of 2.63, method, overview. And purification of the His6-tagged enzyme from Escherichia coli strain BL21(DE3) by nickel affinity chromatography; Saccharomyces cerevisiae [Liu 2017]
- Ni-NTA column chromatography; Debaryomyces hansenii [Aggarwal 2008]
- nickel affinity chromatography; Arthrospira platensis [Zhang 2006]
- partial, copurification with other enzymes; Auxenochlorella pyrenoidosa [Lik-Shing Tsang 1976]
- recombinant enzyme; Homo sapiens, Schizosaccharomyces pombe, Zea mays [Yenush 2000, Miyamoto 2000, Betti 2001]
- recombinant His-tagged enzyme from Escherichia coli strain BL21(DE3) by nickel affinity chromatography, dialysis, and ultrafiltration; Mycobacterium tuberculosis [Erickson 2015]
- recombinant protein; Saccharomyces cerevisiae [Yang 2014]
- TALON metal affinity resin column chromatography; Escherichia coli [Fukuda 2007]

Application:
- biotechnology (GhHL1 is a functional and good candidate gene that might be used to improve salt tolerance in plants); Gossypium hirsutum [Lu 2010]
- medicine (enzyme as a potential target of lithium therapy); Homo sapiens, Schizosaccharomyces pombe [Yenush 2000, Miyamoto 2000]
- medicine (mice deficient for bisphosphate 3'-nucleotidase Bpnt1 do not exhibit skeletal defects but instead develop severe liver pathologies, including hypoproteinemia, hepatocellular damage, and in severe cases, frank whole body edema and death. These phenotypes are accompanied by tissue-specific elevations of the substrate 3?-phosphoadenosine 5'-phosphate, up to 50fold in liver, repressed translation, and aberrant nucleolar architecture. The phenotypes of the Bpnt1 knockout are rescued by generating a double mutant mouse deficient for both 3'-phosphoadenosine 5'-phosphate synthesis and hydrolysis, consistent with a mechanism in which 3'-phosphoadenosine 5'-phosphate accumulation is toxic to tissue function independent of sulfation); Mus musculus [Hudson 2013]
- medicine (the enzyme as a potential target of lithium therapy); Saccharomyces cerevisiae [Patel 2002]
- pharmacology (the inhibition by lithium suggests the FIG superfamily of enzymes is the target of lithium therapy in manic-depressive illness); Mycobacterium tuberculosis [Erickson 2015]
- synthesis (construction of a protein expression vector using 3',5'-bisphosphate nucleotidase HAL2 in the presence of Ca2+ as an affinity tag. The tag can be used for procaryotic protein expression and purification by maintaining Ca2+ for efficient affinity binding and chelating Ca2+ for elution); Saccharomyces cerevisiae [Yang 2014]

Names used:
- 3'(2'),5'-bisphosphate nucleotidase; Arabidopsis thaliana [Cheong 2007]
- 3'(2'),5'-bisphosphate nucleotidase (gene FIERY1, dual enzymatic activity: inositol polyphosphate-1-phosphatase); Arabidopsis thaliana [Kim 2009]
- 3'(2'),5'-bisphosphate nucleotidase 1; Homo sapiens [Li 2018]
- 3'(2')-phosphoadenosine 5-phosphate phosphatase; Homo sapiens [Yenush 2000]
- 3',5'-bisphosphate nucleotidase; Mycobacterium tuberculosis, Saccharomyces cerevisiae [Erickson 2015, Liu 2017]
- 3'-PAPase; Escherichia coli [Fukuda 2007]
- 3'-phosphoadenosine 5'-phosphate 3'-phosphatase; Mus musculus [Frederick 2008]
- 3'-phosphoadenosine 5'-phosphate phosphatase; Escherichia coli [Fukuda 2007]
- 3'-phosphoadenosine-5'-phosphatase; Mycobacterium tuberculosis [Hatzios 2008]
- 3(2),5-bisphosphate nucleotidase; Debaryomyces hansenii, Arabidopsis thaliana [Aggarwal 2008, Cheong 2007]
- 3-phosphoadenosine 5-phosphate phosphatase; Escherichia coli [Fukuda 2007]
- 3-phosphoadenosine-5-phosphatase; Saccharomyces cerevisiae, Arthrospira platensis [Patel 2002, Zhang 2006]
- 3-phosphoesterase; Zea mays [Betti 2001]
- AHL; Arabidopsis thaliana [Cheong 2007]
- bisphosphate 3'-nucleotidase; Homo sapiens, Caenorhabditis elegans [Spiegelberg 2005, Meisel 2016]
- bisphosphate 3'-nucleotidase 1; Mus musculus [Hudson 2013]
- BPNT-1; Caenorhabditis elegans, Homo sapiens [Meisel 2016, Li 2018]
- BPNT1; Homo sapiens, Mus musculus [Spiegelberg 2005, Hudson 2013]
- BPntase; Debaryomyces hansenii, Arabidopsis thaliana [Aggarwal 2008, Cheong 2007]
- Cv1693; Chromobacterium violaceum [Cummings 2014]
- CysQ; Mycobacterium tuberculosis [Hatzios 2008, Erickson 2015]
- CysQ (exhibits also NADP(H) phosphatase and fructose-1,6-bisphosphatase activities); Escherichia coli [Fukuda 2007]
- Dhal2p; Debaryomyces hansenii [Aggarwal 2006, Aggarwal 2008]
- FIERY1; Arabidopsis thaliana [Kim 2009]
- GhHL1; Gossypium hirsutum [Lu 2010]
- gPAPP; Mus musculus [Frederick 2008]
- Hal2; Saccharomyces cerevisiae [Yang 2014]
- HalA; Arthrospira platensis [Zhang 2006]
- met22; Saccharomyces cerevisiae [Yang 2014]
- MTCY270.37; Mycobacterium tuberculosis [Erickson 2015]
- NrnA; Mycobacterium tuberculosis [Manikandan 2014]
- PAP 3'-phosphatase; Mus musculus [Frederick 2008]
- PAP phosphatase; Mycobacterium tuberculosis [Erickson 2015]
- PAP-phosphatease; Homo sapiens [Yenush 2000]
- PAPase; Arthrospira platensis [Zhang 2006]
- PDE2; Staphylococcus aureus [Bowman 2016]
- Rv2131c; Mycobacterium tuberculosis [Hatzios 2008, Erickson 2015]
- Rv2837c; Mycobacterium tuberculosis [Manikandan 2014]
- Yeast 3',5'-bisphosphate nucleotidase; Saccharomyces cerevisiae [Liu 2017]
- YND; Saccharomyces cerevisiae [Liu 2017]

References:
[Lik-Shing Tsang 1976] Lik-Shing Tsang, M.; Schiff, J.A. Properties of enzyme fraction A from Chlorella and copurification of 3 (2 ), 5-biphosphonucleoside 3 (2 )-phosphohydrolase, adenosine 5 phosphosulfate sulfohydrolase and adenosine-5-phosphosulfate cyclase activities (1976), Eur. J. Biochem., 65, 113-121.
[Brunngraber 1958] Brunngraber, E.G. Nucleotides involved in the enzymatic conjugation of phenols with sulfate (1958), J. Biol. Chem., 233, 472-477.
[Quintero 1996] Quintero, F.J.; Garciadeblas, B.; Rodriguez-Navarro, A. The SAL1 gene of Arabidopsis, encoding an enzyme with 3 (2 ),5-bisphosphate nucleotidase and inositol polyphosphate 1-phosphatase activities, increases salt tolerance in yeast (1996), Plant Cell, 8, 529-537.
[Peng 1995] Peng, Z.; Verma, D.P.S. A rice HAL2-like gene encodes a Ca(2+)-sensitive 3 (2 ),5-diphosphonucleoside 3 (2 )-phosphohydrolase and complements yeast met22 and Escherichia coli cysQ mutations (1995), J. Biol. Chem., 270, 29105-29110.
[Spiegelberg 1999] Spiegelberg, B.D.; Xiong, J.P.; Smith, J.J.; Gu, R.F.; York, J.D. Cloning and characterization of a mammalian lithium-sensitive bisphosphate 3-nucleotidase inhibited by inositol 1,4-bisphosphate (1999), J. Biol. Chem., 274, 13619-13628.
[Ribeiro 1990] Ribeiro, J.M.; Ruiz, A.; Sillero, A.; Sillero, M.G. A low Km nucleoside 3 (2 ),5-bisphosphate 3 (2 )-phosphohydrolase from rat liver (1990), Biochimie, 72, 227-234.
[Murguia 1995] Murguia, J.R.; Belles, J.M.; Serrano, R. A salt-sensitive 3 (2 ),5-bisphosphate nucleotidase involved in sulfate activation (1995), Science, 267, 232-234.
[Yenush 2000] Yenush, L.; Belles, J.M.; Lopez-Coronado, J.M.; Gil-Mascarell, R.; Serrano, R.; Rodriguez, P.L. A novel target of lithium therapy (2000), FEBS Lett., 467, 321-325.
[Miyamoto 2000] Miyamoto, R.; Sugiura, R.; Kamitani, S.; Yada, T.; Lu, Y.; Sio, S.O.; Asakura, M.; Matsuhisa, A.; Shuntoh, H.; Kuno, T. Tol1, a fission yeast phosphomonoesterase, is an in vivo target of lithium, and its deletion leads to sulfite auxotrophy (2000), J. Bacteriol., 182, 3619-3625.
[Betti 2001] Betti, M.; Petrucco, S.; Bolchi, A.; Dieci, G.; Ottonello, S. A plant 3'-phosphoesterase involved in the repair of DNA strand breaks generated by oxidative damage (2001), J. Biol. Chem., 276, 18038-18045.
[Patel 2002] Patel, S.; Martinez-Ripoll, M.; Blundell, T.L.; Albert, A. Structural enzymology of Li(+)-sensitive/Mg(2+)-dependent phosphatases (2002), J. Mol. Biol., 320, 1087-1094.
[Aggarwal 2006] Aggarwal, M.; Mondal, A.K. Role of N-terminal hydrophobic region in modulating the subcellular localization and enzyme activity of the bisphosphate nucleotidase from Debaryomyces hansenii (2006), Eukaryot. Cell, 5, 262-271.
[Spiegelberg 2005] Spiegelberg, B.D.; Dela Cruz, J.; Law, T.H.; York, J.D. Alteration of lithium pharmacology through manipulation of phosphoadenosine phosphate metabolism (2005), J. Biol. Chem., 280, 5400-5405.
[Zhang 2006] Zhang, J.Y.; Zou, J.; Bao, Q.; Chen, W.L.; Wang, L.; Yang, H.; Zhang, C.C. A lithium-sensitive and sodium-tolerant 3-phosphoadenosine-5-phosphatase encoded by halA from the cyanobacterium Arthrospira platensis is closely related to its counterparts from yeasts and plants (2006), Appl. Environ. Microbiol., 72, 245-251.
[Fukuda 2007] Fukuda, C.; Kawai, S.; Murata, K. NADP(H) phosphatase activities of archaeal inositol monophosphatase and eubacterial 3-phosphoadenosine 5-phosphate phosphatase (2007), Appl. Environ. Microbiol., 73, 5447-5452.
[Aggarwal 2008] Aggarwal, M.; Kishan, K.V.; Mondal, A.K. Creation of salt-insensitive 3(2),5-bisphosphate nucleotidase by modeling and mutagenesis approach (2008), Arch. Biochem. Biophys., 469, 174-183.
[Cheong 2007] Cheong, J.J.; Hwang, I.; Rhee, S.; Moon, T.W.; Choi, Y.D.; Kwon, H.B. Complementation of an E. coli cysteine auxotrophic mutant for the structural modification study of 3(2),5-bisphosphate nucleotidase (2007), Biotechnol. Lett., 29, 913-918.
[Frederick 2008] Frederick, J.P.; Tafari, A.T.; Wu, S.M.; Megosh, L.C.; Chiou, S.T.; Irving, R.P.; York, J.D. A role for a lithium-inhibited Golgi nucleotidase in skeletal development and sulfation (2008), Proc. Natl. Acad. Sci. USA, 105, 11605-11612.
[Hatzios 2008] Hatzios, S.K.; Iavarone, A.T.; Bertozzi, C.R. Rv2131c from Mycobacterium tuberculosis is a CysQ 3'-phosphoadenosine-5'-phosphatase (2008), Biochemistry, 47, 5823-5831.
[Lu 2010] Lu, S.Y.; Zhao, G.R.; Wu, A.M.; Jenks, M.A.; Zhang, S.; Liu, J.Y. Molecular cloning of a cotton phosphatase gene and its functional characterization (2010), Biochemistry (Moscow), 75, 85-94.
[Kim 2009] Kim, B.H.; von Arnim, A.G. FIERY1 regulates light-mediated repression of cell elongation and flowering time via its 3(2),5-bisphosphate nucleotidase activity (2009), Plant J., 58, 208-219.
[Hudson 2014] Hudson, B.H.; York, J.D. Tissue-specific regulation of 3-nucleotide hydrolysis and nucleolar architecture (2014), Adv. Biol. Regul., 54, 208-213.
[Cummings 2014] Cummings, J.A.; Vetting, M.; Ghodge, S.V.; Xu, C.; Hillerich, B.; Seidel, R.D.; Almo, S.C.; Raushel, F.M. Prospecting for unannotated enzymes: discovery of a 3',5'-nucleotide bisphosphate phosphatase within the amidohydrolase superfamily (2014), Biochemistry, 53, 591-600.
[Hudson 2013] Hudson, B.H.; Frederick, J.P.; Drake, L.Y.; Megosh, L.C.; Irving, R.P.; York, J.D. Role for cytoplasmic nucleotide hydrolysis in hepatic function and protein synthesis (2013), Proc. Natl. Acad. Sci. USA, 110, 5040-5045.
[Yang 2014] Yang, Y.; Ma, J.; Yang, Y.; Zhang, X.; Wang, Y.; Yang, L.; Sun, M. Yeast 3,5-bisphosphate nucleotidase: an affinity tag for protein purification (2014), Protein Expr. Purif., 97, 81-87.
[Erickson 2015] Erickson, A.I.; Sarsam, R.D.; Fisher, A.J. Crystal structures of Mycobacterium tuberculosis CysQ, with substrate and products Bound (2015), Biochemistry, 54, 6830-6841 .
[Meisel 2016] Meisel, J.D.; Kim, D.H. Inhibition of lithium-sensitive phosphatase BPNT-1 causes selective neuronal dysfunction in C. elegans (2016), Curr. Biol., 26, 1922-1928 .
[Bowman 2016] Bowman, L.; Zeden, M.S.; Schuster, C.F.; Kaever, V.; Gruendling, A. New insights into the cyclic di-adenosine monophosphate (c-di-AMP) degradation pathway and the requirement of the cyclic dinucleotide for acid stress resistance in Staphylococcus aureus (2016), J. Biol. Chem., 291, 26970-26986 .
[Liu 2017] Liu, Y.; Sun, M.-H.; Shao, S.-K.; Deng, G. An affinity-based aqueous two-phase mixed micellar system and its purification of yeast 3',5'-bisphosphate nucleotidase (2017), J. Chromatogr. B, 1060, 215-220 .
[Manikandan 2014] Manikandan, K.; Sabareesh, V.; Singh, N.; Saigal, K.; Mechold, U.; Sinha, K. Two-step synthesis and hydrolysis of cyclic di-AMP in Mycobacterium tuberculosis (2014), PLoS ONE, 9, e86096 .
[Li 2018] Li, W.; Jia, H.; Li, Q.; Cui, J.; Li, R.; Zou, Z.; Hong, X. Glycerophosphatidylcholine PC(36 1) absence and 3'-phosphoadenylate (pAp) accumulation are hallmarks of the human glioma metabolome (2018), Sci. Rep., 8, 14783 .